Pathway figure: DEGs and DMs change following exogenous ABA therapy and UV-B stress in the R
Paper: Carotenoid Accumulation in the Rhododendron chrysanthum Is Mediated by Abscisic Acid Production Driven by UV-B Stress. Fushuai Gong, et al. Plants (Basel). 2024 Apr;13(8). PMC11054193, F7
Automatic matches of the figure's words to Homo sapiens gene names (unchecked): PDHB, DLAT, HMGCR, MVD, FDPS

Caption: DEGs and DMs change following exogenous ABA therapy and UV-B stress in the R. chrysanthum carotenoid pathway. (a) ABA production, signal transduction pathways, and the biosynthesis of carotenoids. DEGs involved in the carotenoid biosynthesis pathway: crtZ, beta-carotene 3-hydroxylase; LUT5, beta-ring hydroxylase; ZEP, zeaxanthin epoxidase; NCED, 9-cis-epoxycarotenoid dioxygenase; ABA2, xanthoxin dehydrogenase; AAO3, abscisic-aldehyde oxidase; PYR/PYL, pyrabactin resistance–like; PP2C, protein phosphatase 2C; SnRK2, sucrose non–fermenting–1–related protein kinase 2; ABF, ABA-responsive element–binding factors; AOG, abscisate beta-glucosyltransferase; MAPK, mitogen–activated protein kinase; TPI, triosephosphate isomerase; gapN, glyceraldehyde-3-phosphate dehydrogenase; gpmI, 2,3-bisphosphoglycerate-independent phosphoglycerate mutase; PGAM, 2,3-bisphosphoglycerate-dependent phosphoglycerate mutase; ENO, enolase; PDHA, pyruvate dehydrogenase E1 component subunit alpha; PDHB, pyruvate dehydrogenase E1 component subunit beta; DLAT, pyruvate dehydrogenase E2 component (dihydrolipoyllysine-residue acetyltransferase); HMGCS, hydroxymethylglutaryl-CoA synthase; HMGCR, hydroxymethylglutaryl-CoA reductase; MVK, mevalonate kinase; MVD, diphosphomevalonate decarboxylase; GGPS, geranylgeranyl diphosphate synthase, type II; FDPS, farnesyl diphosphate synthase; dxr, 1-deoxy-D-xylulose-5-phosphate reductoisomerase; ispD, 2-C-methyl-D-erythritol 4-phosphate cytidylyltransferase; ispF, 2-C-methyl-D-erythritol 2,4-cyclodiphosphate synthase; gcpE, (E)-4-hydroxy-3-methylbut-2-enyl-diphosphate synthase; PDS, 15-cis-phytoene desaturase and ZDS, zeta-carotene desaturase. DMs involved in the carotenoid biosynthesis pathway: C06082, Abscisate; C15970, Abscisic acid glucose ester; C00111, Glycerone phosphate and C00416, Phosphatidate. (b) An overview of photosynthetic processes and circadian rhythms in plants. DEGs involved in photosynthesis and circadian pathways in plants: PIF3, phytochrome-interacting factor 3; CSNK2A, casein kinase II subunit alpha; LHCA2, light-harvesting complex I chlorophyll a/b binding protein 2; LHCA3, light-harvesting complex I chlorophyll a/b binding protein 3; LHCA5, light-harvesting complex I chlorophyll a/b binding protein 5; PsbP, photosystem II oxygen-evolving enhancer protein 2; PetH, ferredoxin--NADP+ reductase and petJ, cytochrome c6. Where heat maps depict changes in genes and metabolites. On the metabolite heat map, a significant down-regulation is indicated by a green hue, while significant up-regulation is indicated by a bluer color. Considerable down-regulation is shown by the gene heatmap’s more purple color, while considerable up-regulation is indicated by its more brown color
